Reaction: L-tryptophan + L-phenylalanine + L-tyrosine = Tyr-Trp-Phe + 2 H2O
Mass and charge balanced.
Compounds:
- L-tryptophan (MNXM741553; chebi:57912), C11H12N2O2, charge 0, SMILES [NH3+][C@@H](CC1=CNC2=C1C=CC=C2)C(=O)[O-]
- L-phenylalanine (MNXM741664; chebi:58095), C9H11NO2, charge 0, SMILES [NH3+][C@@H](CC1=CC=CC=C1)C(=O)[O-]
- L-tyrosine (MNXM76; chebi:58315), C9H11NO3, charge 0, SMILES [NH3+][C@@H](CC1=CC=C(O)C=C1)C(=O)[O-]
- Tyr-Trp-Phe (MNXM744968; chebi:166008), C29H30N4O5, charge 0, SMILES N[C@@H](CC1=CC=C(O)C=C1)C(=O)N[C@@H](CC1=CNC2=C1C=CC=C2)C(=O)N[C@@H](CC1=CC=CC=C1)C(=O)O
- H2O (WATER; mnx:WATER), H2O, charge 0, SMILES [H]O[H]

The same reaction in each source database:
- BiGG: L-Phenylalanine + L-Tryptophan + L-Tyrosine = 2 H2O H2O + Tyrosyl-Tryptophanyl-Phenylalanine

Names: Metabolism (Formation/Degradation) of TyrTrpPhe

Source identifiers: BiGG TYRTRPPHEr
MetaNetX MNXR163151
